A drug

Properties
  Source: Hydnocarpus anthelmintica, Hydnocarpus

Efficacy
  Antipruritic

The drug described above: Hydnocarpus anthelmintica seed
KEGG drug D09432
Also called: Hydnocarpi semen

Classification
  Risk category of Japanese OTC drugs > Third-class OTC drugs > Crude drugs > Hydnocarpus anthelmintica
  Crude drugs > Dicot plants: rosids > Salicaceae (willow family)

Comment
  Salicaceae (willow family) Hydnocarpus anthelmintica mature seed (dried)

Cross-references
  PubChem: 96026112
